Organism: Homo sapiens
Source: DisGeNet, disease

Members (5):
AQP1, CFTR, PKHD1, SCT, SLC4A2

Category: Choledochal Cyst, Type II